MNXR172633: versatile peroxidase

Reaction: 2,6-Dimethyl-1,4-benzenediol + H2O2 = 2,6-Dimethoxybenzoquinone + 2 H2O
Not balanced or not checked.
Compounds:
- 2,6-Dimethyl-1,4-benzenediol (MNXM116496; chebi:179263), C8H10O2, charge 0, SMILES CC1=CC(O)=CC(C)=C1O
- H2O2 (MNXM732620; chebi:16240), H2O2, charge 0, SMILES [H]OO[H]
- 2,6-Dimethoxybenzoquinone (MNXM723308; keggC:C10331), C8H8O4, charge 0, SMILES COC1=CC(=O)C=C(OC)C1=O
- H2O (WATER; mnx:WATER), H2O, charge 0, SMILES [H]O[H]
EC numbers: 1.11.1.16 (versatile peroxidase)

The same reaction in each source database:
- SABIO-RK 14810: H2O2 + 2,6-Dimethylhydroquinone = 2 H2O + 2,6-Dimethoxybenzoquinone
